Organism: Pseudomonas aeruginosa PAO1
Location: Cytoplasmic
General function: negative regulation of transcription, DNA-templated
Specific function: transcription regulatory region DNA binding, DNA binding

Gene Ontology:
Function: transcription regulatory region DNA binding; DNA binding
Process: negative regulation of transcription, DNA-templated

Protein: CifR (cifR, PA2931)